Air Pollutants (part 22 of 72)
Homo sapiens, Comparative Toxicogenomics Database, MeSH D000393

- [Smoke results in increased abundance of Air Pollutants] which results in decreased expression of FLRT3 mRNA (PMID 38245732)
- [Air Pollutants results in increased abundance of Nitrogen Dioxide] which affects the expression of FLT1 protein (PMID 37556304)
- [Air Pollutants results in increased abundance of Nitrogen Dioxide] which results in decreased expression of FLT1 protein (PMID 37556304)
- [Air Pollutants results in increased abundance of Ozone] which results in increased expression of FLT1 protein (PMID 37556304)
- [Air Pollutants results in increased abundance of Particulate Matter] which affects the expression of FLT1 protein (PMID 37556304)
- [Air Pollutants results in increased abundance of Particulate Matter] which results in increased expression of FLT1 protein (PMID 37556304)
- [Air Pollutants results in increased abundance of Particulate Matter analog] which results in decreased expression of FLT3LG mRNA (PMID 38156290)
- [Air Pollutants results in increased abundance of Particulate Matter] which results in increased expression of FLT3LG mRNA (PMID 37586242)
- [Air Pollutants results in increased abundance of Particulate Matter] which results in increased expression of FLT4 mRNA (PMID 37586242)
- [Air Pollutants results in increased abundance of Particulate Matter] which results in decreased expression of FLVCR1 mRNA (PMID 37586242)
- [Air Pollutants results in increased abundance of Particulate Matter analog] which results in decreased expression of FLVCR2 mRNA (PMID 38156290)
- [Air Pollutants results in increased abundance of Particulate Matter] which results in decreased expression of FLVCR2 mRNA (PMID 38156290)
- [Air Pollutants results in increased abundance of Ozone] which affects the expression of FMNL1 mRNA (PMID 35430440)
- [Air Pollutants results in increased abundance of Particulate Matter] which results in increased expression of FMNL1 mRNA (PMID 37586242)
- [Air Pollutants results in increased abundance of Ozone] which affects the expression of FMNL3 mRNA (PMID 35430440)
- [Air Pollutants results in increased abundance of Particulate Matter] which results in decreased expression of FMO2 mRNA (PMID 38156290)
- [Smoke results in increased abundance of Air Pollutants] which results in decreased expression of FMO2 mRNA (PMID 38245732)
- [Air Pollutants results in increased abundance of Particulate Matter] which results in decreased expression of FMO3 mRNA (PMID 37586242)
- [Air Pollutants results in increased abundance of Ozone] which affects the expression of FMO4 mRNA (PMID 35430440)
- [Air Pollutants results in increased abundance of Particulate Matter] which results in decreased expression of FMR1 mRNA (PMID 37586242)
- [Smoke results in increased abundance of Air Pollutants] which results in decreased expression of FMR1 mRNA (PMID 38245732)
- [Air Pollutants results in increased abundance of [Acrolein co-treated with methacrylaldehyde co-treated with alpha-pinene co-treated with Ozone]] which results in decreased expression of FN1 mRNA (PMID 32699268)
- [Smoke results in increased abundance of Air Pollutants] which results in decreased expression of FN1 mRNA (PMID 38245732)
- [Air Pollutants results in increased abundance of Particulate Matter] which results in increased expression of FN3K mRNA (PMID 37586242)
- [Air Pollutants results in increased abundance of [Acrolein co-treated with methacrylaldehyde co-treated with alpha-pinene co-treated with Ozone]] which results in increased oxidation of FN3KRP mRNA (PMID 32699268)
- [Air Pollutants results in increased abundance of Particulate Matter] which results in decreased expression of FN3KRP mRNA (PMID 37586242)
- [Air Pollutants results in increased abundance of Ozone] which affects the expression of FNBP1 mRNA (PMID 35430440)
- [Air Pollutants results in increased abundance of [Acrolein co-treated with methacrylaldehyde co-treated with alpha-pinene co-treated with Ozone]] which results in increased oxidation of FNBP1L mRNA (PMID 32699268)
- [Air Pollutants results in increased abundance of Particulate Matter] which results in decreased expression of FNBP1L mRNA (PMID 37586242, 38156290)
- [Air Pollutants results in increased abundance of Particulate Matter] which results in decreased expression of FNDC10 mRNA (PMID 38156290)
- [Air Pollutants results in increased abundance of Particulate Matter] which results in increased expression of FNDC4 mRNA (PMID 38156290)
- [Air Pollutants results in increased abundance of [Acrolein co-treated with methacrylaldehyde co-treated with alpha-pinene co-treated with Ozone]] which results in increased oxidation of FNIP1 mRNA (PMID 32699268)
- [Air Pollutants results in increased abundance of [Acrolein co-treated with methacrylaldehyde co-treated with alpha-pinene co-treated with Ozone]] which results in increased oxidation of FNTA mRNA (PMID 32699268)
- [Air Pollutants results in increased abundance of Ozone] which affects the expression of FNTA mRNA (PMID 35430440)
- [Air Pollutants results in increased abundance of [Acrolein co-treated with methacrylaldehyde co-treated with alpha-pinene co-treated with Ozone]] which results in decreased expression of and results in increased oxidation of FOCAD mRNA (PMID 32699268)
- [Air Pollutants results in increased abundance of Particulate Matter] which results in decreased expression of FOLR1 mRNA (PMID 38156290)
- [Air Pollutants results in increased abundance of Particulate Matter] which results in increased expression of FOLR1 mRNA (PMID 37586242)
- [Air Pollutants results in increased abundance of Particulate Matter] which results in decreased expression of FOLR2 mRNA (PMID 38200189)
- [[Coal results in increased abundance of Smoke] which results in increased abundance of Air Pollutants] which results in increased expression of FOLR3 mRNA (PMID 26468118)
- [Air Pollutants results in increased abundance of Ozone] which affects the expression of FOPNL mRNA (PMID 35430440)
- [Air Pollutants results in increased abundance of [Acrolein co-treated with methacrylaldehyde co-treated with alpha-pinene co-treated with Ozone]] which affects the expression of FOS mRNA (PMID 32699268)
- [Air Pollutants results in increased abundance of Ozone] which affects the expression of FOS mRNA (PMID 35430440)
- [Air Pollutants results in increased abundance of Particulate Matter] which results in decreased expression of FOS mRNA (PMID 38200189)
- [Air Pollutants results in increased abundance of Particulate Matter] which results in increased expression of FOS mRNA (PMID 37586242)
- [Air Pollutants results in increased abundance of Ozone] which affects the expression of FOSB mRNA (PMID 35430440)
- [Air Pollutants results in increased abundance of Particulate Matter] which results in increased expression of FOSB mRNA (PMID 37586242)
- [Air Pollutants results in increased abundance of Particulate Matter analog] which results in increased expression of FOSL1 mRNA (PMID 38156290)
- [Air Pollutants results in increased abundance of Particulate Matter] which results in increased expression of FOSL1 mRNA (PMID 38156290)
- [Air Pollutants results in increased abundance of Particulate Matter] which results in increased expression of FOSL2 mRNA (PMID 37586242)
- [Air Pollutants results in increased abundance of Particulate Matter analog] which results in decreased expression of FOXA1 mRNA (PMID 38156290)
- [Air Pollutants results in increased abundance of Particulate Matter] which results in decreased expression of FOXA1 mRNA (PMID 38156290)
- [Air Pollutants results in increased abundance of Particulate Matter analog] which results in increased expression of FOXA2 mRNA (PMID 38156290)
- [Air Pollutants results in increased abundance of Particulate Matter] which results in increased expression of FOXA2 mRNA (PMID 38156290)
- [Air Pollutants results in increased abundance of Particulate Matter] which results in increased expression of FOXB1 mRNA (PMID 37586242)
- [Air Pollutants results in increased abundance of Particulate Matter] which results in increased expression of FOXC1 mRNA (PMID 38156290)
- [Air Pollutants results in increased abundance of Particulate Matter] which results in increased expression of FOXD2-AS1 mRNA (PMID 37586242)
- [Air Pollutants results in increased abundance of Particulate Matter] which results in increased expression of FOXD4 mRNA (PMID 37586242)
- [Air Pollutants results in increased abundance of Particulate Matter] which results in decreased expression of FOXF2 mRNA (PMID 37586242)
- [Air Pollutants results in increased abundance of Nitrogen Dioxide] which affects the methylation of FOXG1 gene (PMID 38723642)
- [Air Pollutants results in increased abundance of Particulate Matter] which affects the methylation of FOXG1 gene (PMID 38723642)
- [Smoke results in increased abundance of Air Pollutants] which results in increased expression of FOXJ1 mRNA (PMID 38245732)
- [Air Pollutants results in increased abundance of [Acrolein co-treated with methacrylaldehyde co-treated with alpha-pinene co-treated with Ozone]] which results in decreased expression of FOXK1 mRNA (PMID 32699268)
- [Air Pollutants results in increased abundance of Particulate Matter] which results in decreased expression of FOXM1 mRNA (PMID 37586242)
- [Air Pollutants results in increased abundance of Particulate Matter analog] which results in decreased expression of FOXN3 mRNA (PMID 38156290)
- [Air Pollutants results in increased abundance of Particulate Matter] which results in decreased expression of FOXN3 mRNA (PMID 38156290)
- [Smoke results in increased abundance of Air Pollutants] which results in decreased expression of FOXN3 mRNA (PMID 38245732)
- [Air Pollutants results in increased abundance of Particulate Matter analog] which results in decreased expression of FOXO1 mRNA (PMID 38156290)
- [Air Pollutants results in increased abundance of Particulate Matter] which results in decreased expression of FOXO1 mRNA (PMID 38156290)
- [Air Pollutants results in increased abundance of Ozone] which affects the expression of FOXO3 mRNA (PMID 35430440)
- [Smoke results in increased abundance of Air Pollutants] which results in increased expression of FOXO3 mRNA (PMID 38245732)
- [Air Pollutants results in increased abundance of Particulate Matter] which results in decreased expression of FOXO4 mRNA (PMID 38156290)
- [Air Pollutants results in increased abundance of Particulate Matter] which results in increased expression of FOXO4 mRNA (PMID 38200189)
- [Air Pollutants results in increased abundance of Particulate Matter analog] which results in decreased expression of FOXO6 mRNA (PMID 38156290)
- [Air Pollutants results in increased abundance of Particulate Matter] which results in decreased expression of FOXO6 mRNA (PMID 38156290)
- [Air Pollutants results in increased abundance of [Acrolein co-treated with methacrylaldehyde co-treated with alpha-pinene co-treated with Ozone]] which results in decreased expression of FOXP1 mRNA (PMID 32699268)
- [Air Pollutants results in increased abundance of Particulate Matter] which results in decreased expression of FOXP1 mRNA (PMID 38156290)
- [Air Pollutants results in increased abundance of Carbon Monoxide] which affects the methylation of FOXP3 gene (PMID 33603036)
- [Air Pollutants results in increased abundance of Carbon Monoxide] which results in increased methylation of FOXP3 promoter (PMID 29317916)
- [Air Pollutants results in increased abundance of Nitrogen Dioxide] which results in increased methylation of FOXP3 promoter (PMID 29317916)
- [Air Pollutants results in increased abundance of Ozone] which affects the methylation of FOXP3 gene (PMID 33603036)
- [Air Pollutants results in increased abundance of Ozone] which results in decreased methylation of FOXP3 promoter (PMID 29317916)
- [Air Pollutants results in increased abundance of Particulate Matter] which affects the methylation of FOXP3 gene (PMID 33603036)
- [Air Pollutants results in increased abundance of Particulate Matter] which results in increased expression of FOXP3 mRNA (PMID 37586242)
- [Air Pollutants results in increased abundance of Particulate Matter] which results in increased methylation of FOXP3 promoter (PMID 29317916)
- [Air Pollutants results in increased abundance of [Acrolein co-treated with methacrylaldehyde co-treated with alpha-pinene co-treated with Ozone]] which results in increased oxidation of FPGS mRNA (PMID 32699268)
- [Air Pollutants results in increased abundance of Particulate Matter] which results in decreased expression of FPGS mRNA (PMID 37586242)
- [Air Pollutants results in increased abundance of Ozone] which affects the expression of FPR1 mRNA (PMID 35430440)
- [Air Pollutants results in increased abundance of Particulate Matter] which results in decreased expression of FPR1 mRNA (PMID 38200189)
- [Air Pollutants results in increased abundance of Particulate Matter] which results in increased expression of FPR3 mRNA (PMID 37586242)
- [Air Pollutants results in increased abundance of Ozone] which affects the expression of FRAT2 mRNA (PMID 35430440)
- [Air Pollutants results in increased abundance of Particulate Matter analog] which results in decreased expression of FRAT2 mRNA (PMID 38156290)
- [Air Pollutants results in increased abundance of Particulate Matter] which results in decreased expression of FRAT2 mRNA (PMID 38156290, 38200189)
- [Air Pollutants results in increased abundance of Ozone] which affects the expression of FRG1 mRNA (PMID 35430440)
- [Air Pollutants results in increased abundance of Particulate Matter] which results in increased expression of FRG1BP mRNA (PMID 37586242)
- [Air Pollutants results in increased abundance of Particulate Matter] which results in increased expression of FRG1JP mRNA (PMID 37586242)
- [Air Pollutants results in increased abundance of Particulate Matter] which results in decreased expression of FRK mRNA (PMID 38156290)
- [Air Pollutants results in increased abundance of Particulate Matter analog] which results in decreased expression of FRMD4B mRNA (PMID 38156290)
- [Air Pollutants results in increased abundance of Particulate Matter] which results in decreased expression of FRMD4B mRNA (PMID 38156290)
- [Smoke results in increased abundance of Air Pollutants] which results in decreased expression of FRMD4B mRNA (PMID 38245732)
- [Air Pollutants results in increased abundance of [Acrolein co-treated with methacrylaldehyde co-treated with alpha-pinene co-treated with Ozone]] which results in increased oxidation of FRMD6 mRNA (PMID 32699268)
- [Air Pollutants results in increased abundance of Particulate Matter] which results in decreased expression of FRMD6 mRNA (PMID 37586242)
- [Air Pollutants results in increased abundance of Ozone] which affects the expression of FRMD8 mRNA (PMID 35430440)
- [Air Pollutants results in increased abundance of Particulate Matter] which results in increased expression of FRRS1 mRNA (PMID 37586242)
- [Smoke results in increased abundance of Air Pollutants] which results in decreased expression of FRS2 mRNA (PMID 38245732)
- [Air Pollutants results in increased abundance of Particulate Matter] which results in increased expression of FRS3 mRNA (PMID 37586242)
- [[Coal results in increased abundance of Smoke] which results in increased abundance of Air Pollutants] which results in increased expression of FSAF1 mRNA (PMID 26468118)
- [Air Pollutants results in increased abundance of [Acrolein co-treated with methacrylaldehyde co-treated with alpha-pinene co-treated with Ozone]] which results in increased oxidation of FSBP mRNA (PMID 32699268)
- [Air Pollutants results in increased abundance of Particulate Matter analog] which results in decreased expression of FSCN1 mRNA (PMID 38156290)
- [Air Pollutants results in increased abundance of Particulate Matter] which results in decreased expression of FSCN1 mRNA (PMID 38156290)
- [Air Pollutants results in increased abundance of Particulate Matter] which results in increased expression of FSCN2 mRNA (PMID 37586242)
- [Air Pollutants results in increased abundance of Particulate Matter] which results in decreased expression of FSD1 mRNA (PMID 38156290)
- [Air Pollutants results in increased abundance of [Acrolein co-treated with methacrylaldehyde co-treated with alpha-pinene co-treated with Ozone]] which results in decreased expression of FSD1L mRNA (PMID 32699268)
- [Air Pollutants results in increased abundance of Particulate Matter] which results in increased expression of FSD1L mRNA (PMID 38156290)
- [Air Pollutants results in increased abundance of Particulate Matter] which results in increased expression of FSHB mRNA (PMID 37586242)
- [Air Pollutants results in increased abundance of Particulate Matter] which results in decreased expression of FST mRNA (PMID 37586242)
- [Air Pollutants results in increased abundance of Particulate Matter] which results in decreased expression of FSTL1 mRNA (PMID 38156290)
- [Air Pollutants results in increased abundance of Particulate Matter analog] which results in decreased expression of FSTL3 mRNA (PMID 38156290)
- [Smoke results in increased abundance of Air Pollutants] which results in decreased expression of FSTL3 mRNA (PMID 38245732)
- [Air Pollutants results in increased abundance of [Acrolein co-treated with methacrylaldehyde co-treated with alpha-pinene co-treated with Ozone]] which results in decreased expression of and results in increased oxidation of FTH1 mRNA (PMID 32699268)
- [Air Pollutants results in increased abundance of Particulate Matter analog] which results in increased expression of FTH1 mRNA (PMID 38156290)
- [Air Pollutants results in increased abundance of Particulate Matter] which results in decreased expression of FTH1 protein (PMID 35608139)
- [Air Pollutants results in increased abundance of Particulate Matter] which results in increased expression of FTH1 mRNA (PMID 38156290)
- [Smoke results in increased abundance of Air Pollutants] which results in increased expression of FTH1 mRNA (PMID 38245732)
- [Air Pollutants results in increased abundance of Particulate Matter analog] which results in increased expression of FTH1P2 mRNA (PMID 38156290)
- [Air Pollutants results in increased abundance of Particulate Matter] which results in increased expression of FTH1P2 mRNA (PMID 38156290)
- [Air Pollutants results in increased abundance of Particulate Matter analog] which results in increased expression of FTL mRNA (PMID 38156290)
- [Air Pollutants results in increased abundance of Particulate Matter] which results in increased expression of FTL mRNA (PMID 38156290)
- [Air Pollutants results in increased abundance of Particulate Matter] which results in increased expression of FTL protein (PMID 35608139)
- [Air Pollutants results in increased abundance of Particulate Matter analog] which results in increased expression of FTLP8 mRNA (PMID 38156290)
- [Air Pollutants results in increased abundance of Particulate Matter] which results in increased expression of FTLP8 mRNA (PMID 38156290)
- [Air Pollutants results in increased abundance of [Acrolein co-treated with methacrylaldehyde co-treated with alpha-pinene co-treated with Ozone]] which results in increased oxidation of FTO mRNA (PMID 32699268)
- [Air Pollutants results in increased abundance of Particulate Matter] which results in decreased expression of FTSJ3 mRNA (PMID 37586242)
- [Air Pollutants results in increased abundance of Particulate Matter] which results in increased expression of FTX mRNA (PMID 37586242)
- [Air Pollutants results in increased abundance of Particulate Matter] which results in decreased expression of FUBP3 mRNA (PMID 37586242)
- [Air Pollutants results in increased abundance of Particulate Matter] which results in decreased expression of FUCA2 mRNA (PMID 37586242)
- [Air Pollutants results in increased abundance of Particulate Matter] which results in decreased expression of FUNDC1 mRNA (PMID 37586242)
- [Air Pollutants results in increased abundance of Particulate Matter] which results in increased expression of FUNDC2 mRNA (PMID 34015297)
- [Air Pollutants results in increased abundance of Particulate Matter] which results in increased expression of FURIN mRNA (PMID 37586242, 38200189)
- [Air Pollutants results in increased abundance of [Acrolein co-treated with methacrylaldehyde co-treated with alpha-pinene co-treated with Ozone]] which results in decreased expression of FUS mRNA (PMID 32699268)
- [Air Pollutants results in increased abundance of Particulate Matter] which results in increased expression of FUT3 mRNA (PMID 38156290)
- [Air Pollutants results in increased abundance of Particulate Matter analog] which results in increased expression of FUT4 mRNA (PMID 38156290)
- [Air Pollutants results in increased abundance of Particulate Matter] which results in increased expression of FUT4 mRNA (PMID 38156290)
- [Air Pollutants results in increased abundance of Ozone] which affects the expression of FUT7 mRNA (PMID 35430440)
- [Air Pollutants results in increased abundance of Particulate Matter] which results in increased expression of FUT7 mRNA (PMID 37586242)
- [Smoke results in increased abundance of Air Pollutants] which results in increased expression of FUZ mRNA (PMID 38245732)
- [Air Pollutants results in increased abundance of Particulate Matter analog] which results in decreased expression of FXYD3 mRNA (PMID 38156290)
- [Air Pollutants results in increased abundance of Particulate Matter] which results in decreased expression of FXYD3 mRNA (PMID 38156290)
- [Air Pollutants results in increased abundance of Particulate Matter analog] which affects the expression of FYB1 mRNA (PMID 38156290)
- [Air Pollutants results in increased abundance of Particulate Matter] which results in decreased expression of FYB1 mRNA (PMID 38156290)
- [Smoke results in increased abundance of Air Pollutants] which results in decreased expression of FYB1 mRNA (PMID 38245732)
- [Air Pollutants results in increased abundance of [Acrolein co-treated with methacrylaldehyde co-treated with alpha-pinene co-treated with Ozone]] which results in decreased expression of FYCO1 mRNA (PMID 32699268)
- [Air Pollutants results in increased abundance of Particulate Matter] which results in increased expression of FYN mRNA (PMID 38156290)
- [Air Pollutants results in increased abundance of Ozone] which affects the expression of FYTTD1 mRNA (PMID 35430440)
- [Air Pollutants results in increased abundance of Particulate Matter analog] which results in decreased expression of FZD2 mRNA (PMID 38156290)
- [Air Pollutants results in increased abundance of Particulate Matter] which results in decreased expression of FZD2 mRNA (PMID 38156290)
- [Air Pollutants results in increased abundance of [Acrolein co-treated with methacrylaldehyde co-treated with alpha-pinene co-treated with Ozone]] which results in increased oxidation of FZD3 mRNA (PMID 32699268)
- [Air Pollutants results in increased abundance of Particulate Matter] which results in decreased expression of FZD4 mRNA (PMID 38156290)
- [Air Pollutants results in increased abundance of Particulate Matter] which results in decreased expression of FZD6 mRNA (PMID 37586242)
- [[Coal results in increased abundance of Smoke] which results in increased abundance of Air Pollutants] which results in decreased expression of FZD6 mRNA (PMID 26468118)
- [Smoke results in increased abundance of Air Pollutants] which results in decreased expression of FZD6 mRNA (PMID 38245732)
- [Air Pollutants results in increased abundance of Particulate Matter] which results in decreased expression of FZD7 mRNA (PMID 37586242)
- [Air Pollutants results in increased abundance of [Acrolein co-treated with methacrylaldehyde co-treated with alpha-pinene co-treated with Ozone]] which results in increased oxidation of FZR1 mRNA (PMID 32699268)
- [Air Pollutants results in increased abundance of Ozone] which affects the expression of FZR1 mRNA (PMID 35430440)
- [Air Pollutants results in increased abundance of Particulate Matter] which results in decreased expression of FZR1 mRNA (PMID 38156290)
- [Air Pollutants results in increased abundance of Ozone] which affects the expression of G0S2 mRNA (PMID 35430440)
- [Air Pollutants results in increased abundance of Particulate Matter analog] which results in increased expression of G0S2 mRNA (PMID 38156290)
- [Air Pollutants results in increased abundance of Particulate Matter] which results in decreased expression of G0S2 mRNA (PMID 38200189)
- [Air Pollutants results in increased abundance of Particulate Matter] which results in increased expression of G0S2 mRNA (PMID 38156290)
- [[Coal results in increased abundance of Smoke] which results in increased abundance of Air Pollutants] which results in increased expression of G0S2 mRNA (PMID 26468118)
- [Smoke results in increased abundance of Air Pollutants] which results in decreased expression of G0S2 mRNA (PMID 38245732)
- [Air Pollutants results in increased abundance of Particulate Matter] which results in decreased expression of G2E3 mRNA (PMID 37586242)
- [[Coal results in increased abundance of Smoke] which results in increased abundance of Air Pollutants] which results in decreased expression of G2E3 mRNA (PMID 26468118)
- [Air Pollutants results in increased abundance of [Acrolein co-treated with methacrylaldehyde co-treated with alpha-pinene co-treated with Ozone]] which results in decreased expression of G3BP1 mRNA (PMID 32699268)
- [Air Pollutants results in increased abundance of Ozone] which affects the expression of G3BP1 mRNA (PMID 35430440)
- [Air Pollutants results in increased abundance of [Acrolein co-treated with methacrylaldehyde co-treated with alpha-pinene co-treated with Ozone]] which results in increased expression of GAA mRNA (PMID 32699268)
- [Air Pollutants results in increased abundance of Ozone] which affects the expression of GAB1 mRNA (PMID 35430440)
- [Air Pollutants results in increased abundance of Ozone] which affects the expression of GAB2 mRNA (PMID 35430440)
- [Air Pollutants results in increased abundance of Ozone] which affects the expression of GABARAPL1 mRNA (PMID 35430440)
- [Air Pollutants results in increased abundance of Particulate Matter] which results in increased expression of GABARAPL2 mRNA (PMID 38200189)
- [Air Pollutants results in increased abundance of [Acrolein co-treated with methacrylaldehyde co-treated with alpha-pinene co-treated with Ozone]] which results in increased expression of GABBR1 mRNA (PMID 32699268)
- [Air Pollutants results in increased abundance of [Acrolein co-treated with methacrylaldehyde co-treated with alpha-pinene co-treated with Ozone]] which results in increased oxidation of GABPA mRNA (PMID 32699268)
- [Air Pollutants results in increased abundance of Particulate Matter analog] which results in increased expression of GABPB1 mRNA (PMID 38156290)
- [Air Pollutants results in increased abundance of Particulate Matter] which results in increased expression of GABPB1 mRNA (PMID 38156290)
- [Air Pollutants results in increased abundance of Particulate Matter] which results in increased expression of GABRA3 mRNA (PMID 37586242)
- [Air Pollutants results in increased abundance of Particulate Matter analog] which results in decreased expression of GABRE mRNA (PMID 38156290)
- [Air Pollutants results in increased abundance of Particulate Matter] which results in decreased expression of GABRE mRNA (PMID 38156290)
- [Air Pollutants results in increased abundance of Particulate Matter] which results in increased expression of GABRE mRNA (PMID 35653832)
- [Air Pollutants results in increased abundance of Particulate Matter] which affects the methylation of GABRG1 gene (PMID 35835166)
- [Smoke results in increased abundance of Air Pollutants] which results in decreased expression of GABRP mRNA (PMID 38245732)
- [Air Pollutants results in increased abundance of Particulate Matter] which results in increased expression of GAD1 mRNA (PMID 38156290)
- [Air Pollutants results in increased abundance of Particulate Matter analog] which results in increased expression of GADD45A mRNA (PMID 38156290)
- [Air Pollutants results in increased abundance of Particulate Matter] which results in decreased expression of GADD45A mRNA (PMID 37586242)
- [Air Pollutants results in increased abundance of Particulate Matter] which results in increased expression of GADD45A mRNA (PMID 26298100, 38156290)
- [Air Pollutants results in increased abundance of Particulate Matter analog] which results in decreased expression of GADD45B mRNA (PMID 38156290)
- [Air Pollutants results in increased abundance of Particulate Matter] which results in decreased expression of GADD45B mRNA (PMID 38156290)
- [Air Pollutants results in increased abundance of Ozone] which affects the expression of GAK mRNA (PMID 35430440)
- [Air Pollutants results in increased abundance of Particulate Matter] which results in decreased expression of GAL3ST3 mRNA (PMID 38200189)
- [Air Pollutants results in increased abundance of Ozone] which affects the expression of GALE mRNA (PMID 35430440)
- [Air Pollutants results in increased abundance of Particulate Matter analog] which results in decreased expression of GALK1 mRNA (PMID 38156290)
- [Air Pollutants results in increased abundance of Particulate Matter] which results in decreased expression of GALK1 mRNA (PMID 38156290)
- [[Coal results in increased abundance of Smoke] which results in increased abundance of Air Pollutants] which results in increased expression of GALK1 mRNA (PMID 26468118)
- [Air Pollutants results in increased abundance of Ozone] which affects the expression of GALNS mRNA (PMID 35430440)
- [Smoke results in increased abundance of Air Pollutants] which results in increased expression of GALNS mRNA (PMID 38245732)
- [Smoke results in increased abundance of Air Pollutants] which results in decreased expression of GALNT1 mRNA (PMID 38245732)
